# CC2D1A
Organism: Homo sapiens
Identifier: Q6P1N0
Protein name: Coiled-coil and C2 domain-containing protein 1A

Regulation collected from pathway and interaction resources:
CDK1 (Cyclin-dependent kinase 1) activates CC2D1A [SIGNOR, dbPTM; PMID 20171170, 16964243, 18220336, 19413330]
CCNB1+CDK1 complex activates CC2D1A [SIGNOR; PMID 20171170]
CDK2 (Cyclin-dependent kinase 2) acts on CC2D1A [HPRD, PhosphoSite, iPTMnet, phosphoELM; PMID 20171170]
Signalling regulators without a cited paper, each activates CC2D1A: CSNK1G2, DYRK4, NEK3 [PhosphoNetworks, Wang]; NPR2 [Wang]
Phosphorylation at Ser208 by CDK1 [SIGNOR, dbPTM; PMID 20171170, 16964243, 18220336, 19413330]; CCNB1 [SIGNOR; PMID 20171170]; CDK2 [HPRD, PhosphoSite, phosphoELM]
Binding partners, no direction known: CHMP4B [HINT, IntAct, Lit-BM-17; PMID 16730941, 26496610, 35271311]; EGFR [NetPath, SPIKE; PMID 18662999]; PDPK1 [NetPath, SPIKE; PMID 18662999]

Intercellular roles and location: intracellular
NetPath pathways: Epidermal growth factor receptor (EGFR)